Organism: Homo sapiens
Category: Metabolite Pathway / Drug Action

Compounds and other labels in the diagram
Amitriptyline

Pathway: Amitriptyline Drug Metabolism Action Pathway (SMP0142780, PW144448)